MNXR105326: Glycolysis / Glyconeogenesis

Reaction: ITP (MNXM1103428) + beta-D-fructose (MNXM1364098) = IDP (MNXM1104559) + beta-D-fructose 6-phosphate (MNXM1107898) + H(+) (MNXM1)
Mass and charge balanced.
Compounds:
- ITP (MNXM1103428; chebi:61402), C10H11N4O14P3, charge -4, SMILES O=C1NC=NC2=C1N=CN2[C@@H]1O[C@H](COP(=O)([O-])OP(=O)([O-])OP(=O)([O-])[O-])[C@@H](O)[C@H]1O
- beta-D-fructose (MNXM1364098; chebi:28645), C6H12O6, charge 0, SMILES OC[C@H]1O[C@](O)(CO)[C@@H](O)[C@@H]1O
- IDP (MNXM1104559; chebi:58280), C10H11N4O11P2, charge -3, SMILES O=C1NC=NC2=C1N=CN2[C@@H]1O[C@H](COP(=O)([O-])OP(=O)([O-])[O-])[C@@H](O)[C@H]1O
- beta-D-fructose 6-phosphate (MNXM1107898; chebi:57634), C6H11O9P, charge -2, SMILES O=P([O-])([O-])OC[C@H]1O[C@](O)(CO)[C@@H](O)[C@@H]1O
- H(+) (MNXM1; mnx:PROTON), H, charge 1, SMILES [H+]
EC numbers: 2.7.1.1 (hexokinase)

The same reaction in each source database:
- BiGG r0357 (Glycolysis / Glyconeogenesis): D-Fructose 6-phosphate + H+ + IDP C10H11N4O11P2 = D-Fructose + ITP C10H11N4O14P3
